Drug group: Calcipotriol
KEGG drug group DG00394

[Class]
- Gastrointestinal agent
- DG01607  Vitamin D derivatives
- DG01606  Activated vitamin D3

[Members]
- D01125  Calcipotriene (USP); Calcipotriol (JAN)  <JP/US>
- D10198  Calcipotriol hydrate (JAN)  <US>

[Comment]
- ATC code: D05AX02
